wnt16 (ZFIN:ZDB-GENE-040426-2330)
GO-CAM causal activity model. Organism: Danio rerio.

Annotated activities:
- wnt16 acts causally upstream of or within hematopoietic progenitor cell differentiation [PMID 25230933]
- wnt16 acts causally upstream of or within hematopoietic stem cell differentiation [PMID 21654806]
- wnt16 acts causally upstream of or within regulation of hematopoietic stem cell differentiation [PMID 25428693]
- wnt16 acts causally upstream of or within Notch signaling pathway [PMID 21654806]
- wnt16 acts causally upstream of or within embryonic skeletal joint development [PMID 28684625]